Reaction: 4 Manganese(2+) + Oxygen + 4 H+ <=> 4 Manganese(3+) + 2 H2O
KEGG reaction R11881

## Equation
4 Manganese(2+) + Oxygen + 4 H+ <=> 4 Manganese(3+) + 2 H2O

## Compounds
  H2O (C00001, H2O)
  Oxygen (C00007, O2)
  H+ (C00080, H)
  Manganese(2+) (C19610, Mn)
  Manganese(3+) (C19611, Mn)

## Enzymes
  manganese oxidase (EC 1.16.3.3)

## Comment
  the first step of two-step reaction (see R11880, R11881+R11882)

## Cross-references
  RHEA: 52247
